# APP1, phosphatidate phosphatase APP1 (Saccharomyces cerevisiae S288c)

Lipid-related gene in the LIPID MAPS Proteome Database (LMP007037). Gene ID 855630. UniProt P53933.

Synonyms: -
EC Number: 3.1.3.4
Catalytic Activity: A 1,2-diacylglycerol 3-phosphate + H(2)O = a 1,2-diacyl-sn-glycerol + phosphate
Catalytic Activity: A 1,2-diacylglycerol 3-phosphate + H(2)O = a 1,2-diacyl-sn-glycerol + phosphate. {ECO:0000269 PubMed:23071111}.
Cofactor: Name=Mg(2+); Xref=ChEBI:CHEBI:18420; Evidence= ;
Cofactor: Name=Mg(2+); Xref=ChEBI:CHEBI:18420; Evidence={ECO:0000250};
Enzyme Regulation: Inhibited by N-ethylmaleimide
Enzyme Regulation: Inhibited by N-ethylmaleimide. {ECO:0000269 PubMed:23071111}.
Function: Mg(2+)-dependent phosphatidate (PA) phosphatase which catalyzes the dephosphorylation of PA to yield diacylglycerol. May play a role in vesicular trafficking through its PAP activity at cortical actin patches
Function: Mg(2+)-dependent phosphatidate (PA) phosphatase which catalyzes the dephosphorylation of PA to yield diacylglycerol. May play a role in vesicular trafficking through its PAP activity at cortical actin patches. {ECO:0000269 PubMed:23071111}.
Ptm: N-glycosylated
Ptm: N-glycosylated. {ECO:0000269 PubMed:19756047}.
Subcellular Location: Cytoplasm, cytoskeleton, actin patch .
Subcellular Location: Cytoplasm, cytoskeleton, actin patch {ECO:0000269 PubMed:11489916, ECO:0000269 PubMed:14562095}.
Subunit: Interacts with ABP1
Subunit: Interacts with ABP1. {ECO:0000269 PubMed:14737190}.
GO function: phosphatidate phosphatase activity (IDA)
GO process: actin cytoskeleton organization (IPI); cellular lipid metabolic process (IMP); dephosphorylation (IDA)
GO component: actin cortical patch (IDA); actin cytoskeleton (IPI)
Domains: DUF2183; UCP037464_APP1